Heme O biosynthesis in Leptospira biflexa serovar Patoc (strain Patoc 1 / Ames)

Class: Porphyrin-containing compound metabolism

Sub-pathway: heme O from protoheme
Step 1 of 1: Protoheme IX farnesyltransferase, gene ctaB (LBF_2606), UniProt B0SE58, EC 2.5.1.141
  heme b + (2E,6E)-farnesyl diphosphate + H2O = Fe(II)-heme o + diphosphate [RHEA:28070]
  Location: Cell inner membrane; Multi-pass membrane protein
  Evidence for the pathway: by sequence model
